Organism: Homo sapiens
Source: PhosphoSitePlus regulatory sites

Modified sites with a known effect (1):
- S948 phosphorylation: SGLHRTYsQDCSFKN | process: transcription, inhibited | note: early DNA repair | PMID 25066234

Protein: PBRM1 (polybromo 1)
Protein type: DNA-binding; Tumor suppressor
UniProt: Q86U86
